Reaction: a [LarE]-L-cysteine (MNXM1089774) + ATP (MNXM3) + pyridinium-3,5-dicarboxylate mononucleotide (MNXM745224) = diphosphate (MNXM11) + H(+) (MNXM1) + dehydroalanine residue (MNXM727952) + AMP (MNXM728294) + pyridinium-3-carboxylate-5-thiocarboxylate mononucleotide (MNXM745495)
Mass and charge balanced.
Compounds:
- a [LarE]-L-cysteine (MNXM1089774; metacycM:LarE-L-cysteine), C3H5NOS*2, charge 0, SMILES [*]N[C@@H](CS)C([*])=O
- ATP (MNXM3; chebi:30616), C10H12N5O13P3, charge -4, SMILES NC1=NC=NC2=C1N=CN2[C@@H]1O[C@H](COP(=O)([O-])OP(=O)([O-])OP(=O)([O-])[O-])[C@@H](O)[C@H]1O
- pyridinium-3,5-dicarboxylate mononucleotide (MNXM745224; chebi:137353), C12H11NO11P, charge -3, SMILES O=C([O-])C1=CC(C(=O)[O-])=C[N+]([C@@H]2O[C@H](COP(=O)([O-])[O-])[C@@H](O)[C@H]2O)=C1
- diphosphate (MNXM11; chebi:33019), HO7P2, charge -3, SMILES [H]OP(=O)([O-])OP(=O)([O-])[O-]
- H(+) (MNXM1; mnx:PROTON), H, charge 1, SMILES [H+]
- dehydroalanine residue (MNXM727952; chebi:90873), C3H3NO*2, charge 0, SMILES [*]NC(=C)C([*])=O
- AMP (MNXM728294; chebi:456215), C10H12N5O7P, charge -2, SMILES NC1=NC=NC2=C1N=CN2[C@@H]1O[C@H](COP(=O)([O-])[O-])[C@@H](O)[C@H]1O
- pyridinium-3-carboxylate-5-thiocarboxylate mononucleotide (MNXM745495; chebi:138330), C12H11NO10PS, charge -3, SMILES O=C([O-])C1=C[N+]([C@@H]2O[C@H](COP(=O)([O-])[O-])[C@@H](O)[C@H]2O)=CC(C(=O)[S-])=C1

The same reaction in each source database:
- MetaCyc: a [LarE]-L-cysteine + pyridin-1-ium-3,5-dicarboxylate mononucleotide + ATP => a [LarE]-dehydroalanine + pyridin-1-ium-3-carboxylate-5-thiocarboxylate mononucleotide + AMP + diphosphate

Names: intrinsic cysteine-dependent pyridinium-3,5-bisthiocarboxylic acid mononucleotide synthase
EC numbers: 4.4.1.37 (intrinsic cysteine-dependent pyridinium-3,5-bisthiocarboxylic acid mononucleotide synthase)
Source identifiers: MetaCyc RXN-19046
MetaNetX MNXR164168
